Overexpression of the Transcription Factor Sp1 Activates the OAS-RNAse L-RIG-I Pathway
Overexpression of the Transcription Factor Sp1 Activates the OAS-RNAse L-RIG-I Pathway. Valéryane Dupuis-Maurin, et al. PLoS One. 2015;10(3):e0118551. PMC4349862, F6

Upon Sp1 overexpression, Oas2 and Rnasel genes are upregulated and small self-RNAs are produced. Sensing of small self-RNAs leads to the activation of the sensor RIG-I, the IRF3/7 transcription factors and downstream effector targets such as ISGs.

Possible Homo sapiens genes, matched automatically to the figure's text: RNASEL, MAVS, IRF3
Possible Mus musculus genes, matched automatically to the figure's text: Rnasel, tm, Mavs, Irf3
